Organism: Brucella canis (strain ATCC 23365 / NCTC 10854 / RM-666)

Sub-pathway: L-seryl-tRNA(Sec) from L-serine and tRNA(Sec)
Step 1 of 1: Serine--tRNA ligase, gene serS (BCAN_A0899), UniProt A9MAQ8, EC 6.1.1.11
  tRNA(Ser) + L-serine + ATP = L-seryl-tRNA(Ser) + AMP + diphosphate + H(+) [RHEA:12292]
  tRNA(Sec) + L-serine + ATP = L-seryl-tRNA(Sec) + AMP + diphosphate + H(+) [RHEA:42580]
  Location: Cytoplasm
  Function: Catalyzes the attachment of serine to tRNA(Ser). Is also able to aminoacylate tRNA(Sec) with serine, to form the misacylated tRNA L-seryl-tRNA(Sec), which will be further converted into selenocysteinyl-tRNA(Sec).
  Evidence for the pathway: by sequence model

Pathway: selenocysteinyl-tRNA(Sec) biosynthesis (aminoacyl-trna biosynthesis) in Brucella canis (strain ATCC 23365 / NCTC 10854 / RM-666).
